Relations of Homo sapiens OR5B21 in Comparative Toxicogenomics Database, through Pathway Commons
This database curates links between chemicals and genes. Its gene-to-gene pairs are inferred by rule, often only because both genes are linked to the same chemical, so the cited papers may not show a direct effect.

OR5B21 is affected by CGP 52608 [PMID 28238834]; benzo[a]pyrene [PMID 27901495].
OR5B21 is in a complex with RORA.